Operon: yetI to yezB operon
Species: Bacillus subtilis 168
Database: SubtiWiki

Genes in order:
1. yetI (BSU_07170): split paralog of RsbR with YezB
2. yezB (BSU_07180): split paralog of RsbR (with YetI)
